Disease: pulmonary emphysema
Species: Homo sapiens
Database: PhosphoSitePlus disease-associated sites

Proteins with increased modification (2):
- MAPK3 (mitogen-activated protein kinase 3): T202-p increased; Y204-p increased; PMID 14764579
- MAPK1 (mitogen-activated protein kinase 1): T185-p increased; Y187-p increased; PMID 14764579
